Complex: Emerin regulatory complex
Species: Homo sapiens
Database: CORUM
Functions: nucleus; DNA topological change; regulation of DNA-templated transcription; chromosome organization; regulation of RNA biosynthetic process
Disease: Emerin is involved in Emery-Dreifuss muscular dystrophy (EDMD).
Purification: affinity chromatography technology; molecular sieving; ion exchange chromatography
Reference: PMID 17620012

Subunits (9):
- HDAC3 (histone deacetylase 3): Histone deacetylase 3
- HDAC1 (histone deacetylase 1): Histone deacetylase 1
- H1-1 (H1.1 linker histone, cluster member): Histone H1.1
- ACTB (actin beta): Actin, cytoplasmic 1
- H3C1 (H3 clustered histone 1): Histone H3.1
- BANF1 (barrier to autointegration nuclear assembly factor 1): Barrier-to-autointegration factor
- LMO7 (LIM domain 7): LIM domain only protein 7
- RBL1 (RB transcriptional corepressor like 1): Retinoblastoma-like protein 1
- EMD (emerin): Emerin
